Source: MetaCyc pathway diagram

Processes:
1. asp + (indol-3-yl)acetate + ATP => AMP + H+ + IAA-Asp + diphosphate
   catalysed by: indole-3-acetyl amido synthetase; indole-3-acetyl-amido synthetase
2. IAA-Asp => 2-oxindole-3-acetyl-L-aspartate
3. a glucosylated D-glucose acceptor + 2-oxindole-3-acetyl-L-aspartate => a non glucosylated D-glucose acceptor + oxindole-3-acetyl-aspartate-N-beta-glucose
4. a glucosylated D-glucose acceptor + oxindole-3-acetyl-aspartate-N-beta-glucose => oxindole-3-acetyl-aspartate-N-beta-glucosyl-beta-1,4-glucose + a non glucosylated D-glucose acceptor

This is the pathway indole-3-acetate inactivation VI

Identifier: PWY-5797
